MNXR164037: reaction in the MetaNetX namespace

Reaction: a carboxy-adenylated-[ubiquitin-related modifier 1] + diphosphate = a ubiquitin-related modifier 1 + ATP
Not balanced or not checked.
Compounds:
- a carboxy-adenylated-[ubiquitin-related modifier 1] (MNXM1089698; metacycM:Carboxyadenylated-URM1), C14H18N7O9P*, charge -1, SMILES [*]NCC(=O)NCC(=O)OP(=O)([O-])OC[C@H]1O[C@@H](N2C=NC3=C2N=CN=C3N)[C@H](O)[C@@H]1O
- diphosphate (MNXM11; chebi:33019), HO7P2, charge -3, SMILES [H]OP(=O)([O-])OP(=O)([O-])[O-]
- a ubiquitin-related modifier 1 (MNXM1089858; metacycM:URM1), C4H6N2O3*, charge -1, SMILES [*]NCC(=O)NCC(=O)[O-]
- ATP (MNXM3; chebi:30616), C10H12N5O13P3, charge -4, SMILES NC1=NC=NC2=C1N=CN2[C@@H]1O[C@H](COP(=O)([O-])OP(=O)([O-])OP(=O)([O-])[O-])[C@@H](O)[C@H]1O
EC numbers: 2.7.7

The same reaction in each source database:
- MetaCyc RXN-18700: a ubiquitin-related modifier 1 + ATP + H+ => a carboxy-adenylated-[ubiquitin-related modifier 1] + diphosphate
